Map4k4: innate immunity interactions
Curated in InnateDB. Organism: Mus musculus.

Map4k4 interacts with Tal1 (physical association; Map4k4 dna). chromatin immunoprecipitation assay, hematopoietic progenitor cell, hematopoietic cell line, PMID 19346495